Equation: dTDP-beta-L-rhamnose + NADP(+) = dTDP-4-dehydro-beta-L-rhamnose + NADPH + H(+)
Left side:
- dTDP-beta-L-rhamnose [dTDP-6-deoxy-β-L-mannose(2−)]: CHEBI:57510; formula C16H24N2O15P2, charge -2; SMILES Cc1cn([C@H]2C[C@H](O)[C@@H](COP(=O)([O-])OP(=O)([O-])O[C@H]3O[C@@H](C)[C@H](O)[C@@H](O)[C@H]3O)O2)c(=O)[nH]c1=O
- NADP(+) [NADP(3−)]: CHEBI:58349; formula C21H25N7O17P3, charge -3; SMILES NC(=O)c1ccc[n+]([C@@H]2O[C@H](COP(=O)([O-])OP(=O)([O-])OC[C@H]3O[C@@H](n4cnc5c(N)ncnc54)[C@H](OP(=O)([O-])[O-])[C@@H]3O)[C@@H](O)[C@H]2O)c1
Right side:
- dTDP-4-dehydro-beta-L-rhamnose [dTDP-4-dehydro-β-L-rhamnose(2−)]: CHEBI:62830; formula C16H22N2O15P2, charge -2; SMILES Cc1cn([C@H]2C[C@H](O)[C@@H](COP(=O)([O-])OP(=O)([O-])O[C@H]3O[C@@H](C)C(=O)[C@@H](O)[C@H]3O)O2)c(=O)[nH]c1=O
- NADPH [NADPH(4−)]: CHEBI:57783; formula C21H26N7O17P3, charge -4; SMILES NC(=O)C1=CN([C@@H]2O[C@H](COP(=O)([O-])OP(=O)([O-])OC[C@H]3O[C@@H](n4cnc5c(N)ncnc54)[C@H](OP(=O)([O-])[O-])[C@@H]3O)[C@@H](O)[C@H]2O)C=CC1
- H(+) [hydron]: CHEBI:15378; formula H, charge 1; SMILES [H+]
Reaction SMILES (left to right): CC1=CN([C@H]2C[C@H](O)[C@@H](COP(=O)([O-])OP(=O)([O-])O[C@H]3O[C@@H](C)[C@H](O)[C@@H](O)[C@H]3O)O2)C(=O)NC1=O.NC(=O)C1=CC=C[N+]([C@@H]2O[C@H](COP(=O)([O-])OP(=O)([O-])OC[C@H]3O[C@@H](N4C=NC5=C4N=CN=C5N)[C@H](OP(=O)([O-])[O-])[C@@H]3O)[C@@H](O)[C@H]2O)=C1>>CC1=CN([C@H]2C[C@H](O)[C@@H](COP(=O)([O-])OP(=O)([O-])O[C@H]3O[C@@H](C)C(=O)[C@@H](O)[C@H]3O)O2)C(=O)NC1=O.NC(=O)C1=CN([C@@H]2O[C@H](COP(=O)([O-])OP(=O)([O-])OC[C@H]3O[C@@H](N4C=NC5=C4N=CN=C5N)[C@H](OP(=O)([O-])[O-])[C@@H]3O)[C@@H](O)[C@H]2O)C=CC1.[H+]
Status: approved, chemically balanced.

Enzymes curated in Swiss-Prot (12 proteins, 12 organisms):
- Aggregatibacter actinomycetemcomitans (Actinobacillus actinomycetemcomitans) (Haemophilus actinomycetemcomitans): rmlD (O66251; experimental; PMID:10702238)
- Arabidopsis thaliana (Mouse-ear cress): NRS/ER (Q9LQ04; experimental; PMID:15020741)
- Salmonella typhimurium (strain LT2 / SGSC1412 / ATCC 700720): rfbD (P26392; experimental; PMID:12057193)
- Burkholderia thailandensis (strain ATCC 700388 / DSM 13276 / CCUG 48851 / CIP 106301 / E264): rmlD (Q2SYI1; curator inference; PMID:21640586)
- Escherichia coli: rfbD (Q46769; by similarity)
- Escherichia coli (strain K12): rfbD (P37760; by similarity)
- Mycobacterium tuberculosis (strain ATCC 25618 / H37Rv): rmlD (P9WH09; by similarity)
- Mycobacterium tuberculosis (strain CDC 1551 / Oshkosh): rmlD (P9WH08; by similarity)
- Mycolicibacterium smegmatis (strain ATCC 700084 / mc(2)155) (Mycobacterium smegmatis): rmlD (A0QTF8; by similarity)
- Shigella flexneri: rfbD (P37778; by similarity)
- Sinorhizobium fredii (strain NBRC 101917 / NGR234): NGR_a03570 (P55463; by similarity)
- Streptomyces griseus: strL (P29781; by similarity)

Literature: PMID:15020741

Enzyme classification: EC 1.1.1.133, dTDP-4-dehydrorhamnose reductase
Gene Ontology function: GO:0008831 dTDP-4-dehydrorhamnose reductase activity
Cross-references: EcoCyc DTDPDEHYRHAMREDUCT-RXN; MetaCyc DTDPDEHYRHAMREDUCT-RXN; KEGG R02777
Rhea entry RHEA:21796.
